Polypeptide chain elongation in Caldanaerobacter subterraneus subsp. tengcongensis (strain DSM 15242 / JCM 11007 / NBRC 100824 / MB4) (Thermoanaerobacter tengcongensis)

Class: Protein biosynthesis

Member: Elongation factor P, gene efp (TTE1281), UniProt Q8RAE2
  Location: Cytoplasm
  Function: Involved in peptide bond synthesis. Stimulates efficient translation and peptide-bond synthesis on native or reconstituted 70S ribosomes in vitro. Probably functions indirectly by altering the affinity of the ribosome for aminoacyl-tRNA, thus increasing their reactivity as acceptors for peptidyl transferase.
  Evidence for the pathway: by sequence model
